Reaction: NADH (MNXM10) + H(+) (MNXM1) + 12-oxododecanoate (MNXM22881) = 12-hydroxydodecanoate (MNXM2457) + NAD(+) (MNXM8)
Mass and charge balanced.

The same reaction in each source database:
- Rhea: 12-hydroxydodecanoate + NAD(+) = 12-oxododecanoate + NADH + H(+)
- SABIO-RK: NAD+ + 12-Hydroxydodecanoic acid = NADH + H+ + 12-Oxododecanoic acid

Names: alcohol dehydrogenase; S-(hydroxymethyl)glutathione dehydrogenase
EC numbers: 1.1.1.1 (alcohol dehydrogenase); 1.1.1.284 (S-(hydroxymethyl)glutathione dehydrogenase)
Source identifiers: Rhea 60980, SABIO-RK 7123
MetaNetX MNXR133209
